Organism: Homo sapiens

Receptors in cell-cell communication lists:
- TNFRSF11B (Tumor necrosis factor receptor superfamily member 11B): listed by NicheNet v2

Ligand: ARMH4
Protein name: Armadillo-like helical domain-containing protein 4